Left side:
- kynuramine [kynuramine(1+)]: CHEBI:180898; formula C9H13N2O, charge 1; SMILES Nc1ccccc1C(=O)CC[NH3+]
- O2 [dioxygen]: CHEBI:15379; formula O2, charge 0; SMILES O=O
- H2O [water]: CHEBI:15377; formula H2O, charge 0; SMILES O
Right side:
- 3-(2-aminophenyl)-3-oxopropanal: CHEBI:180899; formula C9H9NO2, charge 0; SMILES Nc1ccccc1C(=O)CC=O
- H2O2 [hydrogen peroxide]: CHEBI:16240; formula H2O2, charge 0; SMILES OO
- NH4(+) [ammonium]: CHEBI:28938; formula H4N, charge 1; SMILES [NH4+]
Reaction SMILES (left to right): NC1=CC=CC=C1C(=O)CC[NH3+].O=O.[H]O[H]>>NC1=CC=CC=C1C(=O)CC=O.[H]OO[H].[H][N+]([H])([H])[H]
Status: approved, chemically balanced.

Enzymes curated in Swiss-Prot (10 proteins, 10 organisms):
- Homo sapiens (Human): MAOA, Amine oxidase [flavin-containing] A (P21397; physiological direction left-to-right; experimental; PMID:18391214)
- Rattus norvegicus (Rat): Maoa, Amine oxidase [flavin-containing] A (P21396; physiological direction left-to-right; experimental; PMID:18391214)
- Bos taurus (Bovine): MAOA, Amine oxidase [flavin-containing] A (P21398; physiological direction left-to-right; by similarity)
- Canis lupus familiaris (Dog) (Canis familiaris): MAOA, Amine oxidase [flavin-containing] A (P58027; physiological direction left-to-right; by similarity)
- Danio rerio (Zebrafish) (Brachydanio rerio): mao, Amine oxidase [flavin-containing] (Q6NSN2; physiological direction left-to-right; by similarity)
- Equus caballus (Horse): MAOA, Amine oxidase [flavin-containing] A (Q5NU32; physiological direction left-to-right; by similarity)
- Mus musculus (Mouse): Maoa, Amine oxidase [flavin-containing] A (Q64133; physiological direction left-to-right; by similarity)
- Ovis aries (Sheep): MAOA, Amine oxidase [flavin-containing] A (O18851; physiological direction left-to-right; by similarity)
- Pongo abelii (Sumatran orangutan) (Pongo pygmaeus abelii): MAOA, Amine oxidase [flavin-containing] A (Q5RE60; physiological direction left-to-right; by similarity)
- Sus scrofa (Pig): MAOA, Amine oxidase [flavin-containing] A (Q6Q2J0; physiological direction left-to-right; by similarity)

Literature: PMID:8443155, PMID:2021654

These participants make up RHEA:59596: kynuramine + O2 + H2O = 3-(2-aminophenyl)-3-oxopropanal + H2O2 + NH4(+)
Gene Ontology function: GO:0008131 primary methylamine oxidase activity
Specific form of: a primary methyl amine + O2 + H2O = an aldehyde + H2O2 + NH4(+) (RHEA:16153)
